# The P-type ATPase (P-ATPase) Superfamily (TC 3.A.3) (part 6 of 6)

Transporter Classification Database family. Class 3: Primary Active Transporters; subclass 3.A: P-P-bond-hydrolysis-driven transporters. Superfamily: P-type ATPase (P-ATPase) Superfamily. 266 transport systems.

3.A.3.10.8  This protein, P5B-ATPase, was originally designated the functionally uncharacterized P-type ATPase 14 (FUPA14) (Thever and Saier 2009), but it has been shown to be a vacuolar ATPase, Ypk1, that functions in manganese detoxification and homeostasis (Chesi et al. 2012). It is therefore likely to catalyze export of manganese ions from the cytoplasm into the vacuole. However, it also transporter polyamines such as spermine . The 3-D structure has been determined to 3.4 Å, and it revealed three separate transport cycle intermediates, including spermine-bound conformations (Li et al. 2021). In the absence of cargo, Ypk9 rests in a phosphorylated conformation auto-inhibited by the N-terminus. Spermine uptake into vesicles is accomplished through an electronegative cleft lined by transmembrane segments 2, 4 and 6 (Li et al. 2021). It has been expressed in Pichia pastoris for structural studies by cryo-EM (Kalavacherla et al. 2023).
Example: Ypk1 of Saccharomyces cerevisiae (gi6324865) [Fungi]
Substrates: manganese(2+)
Protein: YPK9 (Q12697) - Vacuolar cation-transporting ATPase YPK9 - Saccharomyces cerevisiae (strain ATCC 204508 / S288c) (Baker's yeast) - 10 TMS - Membrane / Multi-pass membrane protein
PMIDs: 9169874, 17330950, 18407956
Pfam: PF00122, PF00702

3.A.3.10.9  This protein was previously designated the functionally uncharacterized P-type ATPase (FUPA15) (Thever and Saier 2009). Probable manganese exporter by similarity (see 3.A.3.10.7 and 3.A.3.10.8).
Example: Putative Mn2+-ATPase of Dictyostelium discoideum [Slime molds]
Substrates: manganese(2+), cation
Protein: DDB_G0279183 (Q54X63) - Cation-transporting ATPase aka FUPA15a - Dictyostelium discoideum AX4 - 13 TMS - Membrane / Multi-pass membrane protein
PMIDs: 15875012
Pfam: PF00122, PF00702

3.A.3.10.10  Putative Mn2+-exporting P-type ATPase of 1343 aas.
Example: ATPase of Albugo laibachii [Stramenopiles]
Substrates: manganese(2+)
Protein: F0WRI8 - Cationtransporting ATPase putative - Albugo laibachii Nc14 - 11 TMS

3.A.3.10.11  This protein was reviously designated the functionally uncharacterized P-type ATPase 16 (FUPA16) (Thever and Saier 2009). Probable manganese exporter by similarity.
Example: Putative Mn2+ ATPase of Tetrahymena thermophila (Q23QW3) [Alveolata (ciliates)]
Substrates: manganese(2+)
Protein: TTHERM_00249700 (Q23QW3) - Cation-transporting ATPase aka FUPA16a - Tetrahymena thermophila SB210 - 7 TMS - Membrane / Multi-pass membrane protein
Pfam: PF00122, PF00702

3.A.3.10.12  P-type ATPase with N-terminal MACPF domain (TC# 1.C.39) of 1982 aas
Example: MACPF-Mn2+ P-type ATPase of Tetrahymena thermophila [Ciliates]
Substrates: cation
Protein: TTHERM_00249760 (Q23QV7) - E1-E2 ATPase family protein - Tetrahymena thermophila (strain SB210) - 10 TMS

3.A.3.10.13  This protein was previously designated the functionally uncharacterized P-type ATPase 17 (FUPA17) (Thever and Saier 2009), but it has been shown to be a Ca2+/Mn2+-exporting ATPase designated Cation-transporting ATPase 5 (Cta5 or ATP13A2) (Furune et al. 2008).
Example: ATPase of Schizosaccharomyces pombe (O14022) [Yeast]
Substrates: calcium(2+), manganese(2+)
Protein: cta5 (O14022) - Cation-transporting ATPase 5 - Schizosaccharomyces pombe (strain 972 / ATCC 24843) (Fission yeast) - 11 TMS - Membrane / Multi-pass membrane protein
PMIDs: 11859360
Pfam: PF00690, PF00122

3.A.3.10.14  This protein was previously designated the functionally uncharacterized P-type ATPase 18 (FUPA18 of 1491 aas) (Thever and Saier 2009). It may be a Mn2+-ATPase (by similarity).
Example: FUPA18a of Cryptosporidium parvum (Q5CW06) [Alveolata]
Substrates: manganese(2+)
Protein: cgd8_2090 (Q5CW06) - FUPA18a - Cryptosporidium parvum Iowa II - 13 TMS - Secreted / Multi-pass membrane protein
PMIDs: 15044751
Pfam: PF00122

3.A.3.10.15  This protein was previously designated the functionally uncharacterized P-type ATPase 19 (FUPA19 of 1807 aas) (Thever and Saier 2009). The unusually large size and number of TMSs is unique to this protein. Whether this is a consequence of an artifact of sequencing is not known. It may be a Mn2+-ATPase (by similarity).
Example: ATPase of Tetrahymena thermophilus [Alveolata]
Substrates: manganese(2+)
Protein: TTHERM_00145530 (I7MI73) - E1-E2 ATPase family protein - Tetrahymena thermophila (strain SB210) - 16 TMS

3.A.3.10.16  This protein was previously designated the functionally uncharacterized P-type ATPase 20 (FUPA20) (Thever and Saier 2009). It may be a Mn2+-exporting ATPase (by similarity).
Example: ATPase of Tetrahymena thermophila (Q22V52) [Alveolata (ciliates)]
Substrates: manganese(2+)
Protein: TTHERM_00575480 (Q22V52) - Cation-transporting ATPase aka FUPA20a - Tetrahymena thermophila SB210 - 9 TMS - Membrane / Multi-pass membrane protein
Pfam: PF00122, PF00702

3.A.3.10.17  This protein was previously designated the functionally uncharacterized P-type ATPase 21 (FUPA21 of 1372 aas) (Thever and Saier 2009). It may be a Mn2+-ATPase (by similarity).
Example: ATPase of Thalassiosira pseudonana [Protozoan]
Substrates: manganese(2+)
Protein: B8BVH9 - Cation transport ATPase - Thalassiosira pseudonana CCMP1335 - 3 TMS - Secreted
PMIDs: 15459382, 18923393
Pfam: PF00122

3.A.3.10.18  This protein was previously designated the functionally uncharacterized P-type ATPase 22 (FUPA22 of 1212-2393 aas) (Thever and Saier 2009). It may be a Mn2+-exporting ATPase (by similarity).
Example: ATPase of Cryptosporidium parvum (Q5CTJ9) [Alveolata]
Substrates: manganese(2+)
Protein: cgd2_2680 (Q5CTJ9) - Cation-transporting ATPase aka FUPA22a - Cryptosporidium parvum Iowa II - 15 TMS - Membrane / Multi-pass membrane protein
PMIDs: 15044751
Pfam: PF00122

3.A.3.10.19  Mn2+-exporting ATPase, ATP13A1 of 1204 aas. Defects cause Mn2+-dependent neurological disorders. Orthologous to the yeast Mn2+-ATPase, Spf1 (Cohen et al. 2013). It is present in the endoplasmic reticulum while the other P5 ATPases, A2 - A5, are in overlapping compartments of the endosomal system (Sørensen et al. 2018). It complements the yeast ER ATPase, SPF1 (TC#3.A.3.10.3) although ATP13A2 - 5 do not, and unlike these latter proteins, it seems to have 12 (rather than 10) TMSs, with the two extra ones in an N-terminal domain (Sørensen et al. 2018). ATP13A1 (Spf1 in yeast) directly interacts with the TMSs of mitochondrial tail-anchored proteins (McKenna et al. 2020). P5A-ATPase mediates the extraction of mistargeted proteins from the endoplasmic reticulum (ER). Cryo-electron microscopy structures of Saccharomyces cerevisiae Spf1 (TC# 3.A.3.10.3) revealed a large, membrane-accessible substrate-binding pocket that alternately faced the ER lumen and cytosol and an endogenous substrate resembling an alpha-helical TMS. Thus, the P5A-ATPase can dislocate misinserted hydrophobic helices flanked by short basic segments from the ER. TMS dislocation by the P5A-ATPase establishes an additional class of P-type ATPase substrates and may correct mistakes in protein targeting or topogenesis (McKenna et al. 2020). It has been designated as a transmembrane islocase (Dederer and Lemberg 2021). It was initially thought to mediate manganese transport (Cohen et al. 2013). However, it was later shown to specifically bind moderately hydrophobic TMSs with short hydrophilic lumenal domains that misinsert into the endoplasmic reticulum (McKenna et al. 2020). The P5A-ATPase extracts mistargeted or mis-inserted TMSs from the ER membrane for protein quality control, while the P5B-ATPases mediate export of polyamines from late endo-/lysosomes into the cytosol (Sim and Park 2023). ATP13A1 prevents ERAD of folding-competent mislocalized and misoriented proteins (McKenna et al. 2022). Thus, the P5A-ATPase ATP13A1 prevents the accumulation of mislocalized and misoriented proteins, which are eliminated by different ER-associated degradation (ERAD) pathways in mammalian cells. Without ATP13A1, mitochondrial tail-anchored proteins mislocalize to the ER through the ER membrane protein complex and are cleaved by signal peptide peptidase for ERAD. ATP13A1 also facilitates the topogenesis of a subset of proteins with an N-terminal TMS or a signal sequence that should insert into the ER membrane with a cytosolic N terminus. Without ATP13A1, such proteins accumulate in the wrong orientation and are targeted for ERAD by distinct ubiquitin ligases. Thus, ATP13A1 prevents ERAD of diverse proteins capable of proper folding (McKenna et al. 2022). The structure of Spf1 shows how it removes mislocated TA proteins (Sinning and McDowell 2022). It mediates a topogenesis pathway for folding multi-spanning membrane proteins (Ji et al. 2024).
Example: ATP13A1 of Homo sapiens [Animals]
Substrates: manganese(2+)
Protein: ATP13A1 (Q9HD20) - Endoplasmic reticulum transmembrane helix translocase - Homo sapiens (Human) - 12 TMS - Membrane / Multi-pass membrane protein

3.A.3.10.20  Probable divalent cation transporting ATPase 13A4, ATP13A4, of 1196 aas and 10 TMSs. This protein had been suggested to be a Mg2+ transporter, but the evidence is equivocal (Schäffers et al. 2018). It may be a Mn2+/Ca2+ exporter. This protein as well as ATP13A2 has been implicated in Parkinson's disease and autism spectrum disorder (Sørensen et al. 2018). ATPA2 - 5 are all in compartments of the endosomal system and all have 10 TMSs with overlapping functions, often in different amounts in different tissues (Sørensen et al. 2018). Dysregulation of polyamine homeostasis strongly associates with human diseases. ATP13A2 is mutated in juvenile-onset Parkinson's disease and autosomal recessive spastic paraplegia 78. It is a transporter that balances the polyamine concentration between the lysosome and the cytosol. Single-particle cryo-EM solved high-resolution structures of human ATP13A2 in six intermediate states, including the putative E2 structure for the P5 subfamily of P-type ATPases. These structures comprise a nearly complete conformational cycle spanning the polyamine transport process and capture multiple substrate binding sites distributed along the transmembrane regions, suggesting a potential polyamine transport pathway (Mu et al. 2023).
Example: ATP13A4 of Homo sapiens
Substrates: magnesium(2+), metal cation, polyamine macromolecule
Protein: ATP13A4 (Q4VNC1) - Probable cation-transporting ATPase 13A4 - Homo sapiens (Human) - 8 TMS - Membrane / Multi-pass membrane protein

3.A.3.10.21  Divalent cation transporting ATPase of 1207 aas and 9 putative TMSs, Catp-6. C. elegans has three paralogues, Catp5, Catp6 and Catp7, with overlapping tissue expression patterns and functions (Zielich et al. 2018).
Example: Catp-5 of Caenorhabditis elegans
Substrates: monoatomic dication
Protein: catp-6 (F5GUA7) - Cation-transporting ATPase - Caenorhabditis elegans - 9 TMS - Membrane / Multi-pass membrane protein

3.A.3.10.22  Manganese transporter of 1179 aas and 12 probable TMSs (Ticconi et al. 2004). Mediates manganese transport into the endoplasmic reticulum. The ATPase activity is required for cellular manganese homeostasis. Plays an important role in pollen and root development through its impact on protein secretion and transport processes (Jakobsen et al. 2005). Functions together with LPR1 and LPR2 in a common pathway that adjusts root meristem activity to phosphate availability (Ticconi et al. 2009).
Example: PDR2 of Arabidopsis thaliana (Mouse-ear cress)
Substrates: manganese(2+)
Protein: PDR2 (Q9LT02) - Probable manganese-transporting ATPase PDR2 - Arabidopsis thaliana (Mouse-ear cress) - 12 TMS - Endoplasmic reticulum membrane / Multi-pass membrane protein

3.A.3.10.23  Cation transporting P-type ATPase, ATP1, of 2400 aas
Example: ATP1 of Plasmodium falciparum
Substrates: cation
Protein: ATPase1 (Q8I3U7) - Cation-transporting ATPase - Plasmodium falciparum (isolate 3D7) - 8 TMS - Membrane / Multi-pass membrane protein

3.A.3.10.24  Cation transporter, ATP3, of 2393 aas.
Example: ATP3 of Plasmodium falciparum
Substrates: cation
Protein: ATPase3 (Q8I461) - Cation transporting P-ATPase - Plasmodium falciparum (isolate 3D7) - 11 TMS

3.A.3.10.25  Cation (Mn2+?) ATPase (ATP10) of 1918 aas
Example: ATP10 of Plasmodium falciparum
Substrates: manganese(2+), cation
Protein: PF3D7_0727800 (Q8IBH9) - Cation transporting ATPase, putative - Plasmodium falciparum (isolate 3D7) - 11 TMS

3.A.3.23.1  Functionally uncharacterized P-type ATPase family 23 (FUPA23) (8 proteins from Actinomycetes; 650-802 aas) (Chan et al. 2010).
Example: FUPA23a of Streptomyces coelicolor (Q9KXM5) [Actinobacteria]
Substrates: cation
Protein: Q9KXM5 - Cation-transporting ATPase aka FUPA23a - Streptomyces coelicolor - 10 TMS - Membrane / Multi-pass membrane protein
PMIDs: 12000953
Pfam: PF00122, PF00702

3.A.3.23.2  Functionally uncharacterized P-type ATPase family 23 (FUPA23.2) (5 proteins from Firmicutes (778-1056aas; 10TMSs; type 2)).FirmicutesFUPA23b of Enterococcus faecalis (Q835V4)
Substrates: cation
Protein: Q835V4 - FUPA23.2 - Enterococcus faecalis (Streptococcus faecalis) - 10 TMS - Membrane / Multi-pass membrane protein
PMIDs: 12663927
Pfam: PF00122, PF00702

3.A.3.23.3  Functionally uncharacterized P-type ATPase family 23 (FUPA23) (2 proteins from Cyanobacteria (826-831aas; 10+MSs, type 2))
Example: FUPA23c of Trichodesmium erythraeum (Q10YH7) [Cyanobacteria]
Substrates: cation
Protein: Q10YH7 - ATPase, P-type (Transporting), HAD superfamily, subfamily IC - Trichodesmium erythraeum (strain IMS101) - 10 TMS - Secreted
Pfam: PF00122, PF00702

3.A.3.24.1  Functionally uncharacterized P-type ATPase family 24 (FUPA24) (6 proteins of Actinomycetes; 760-1625 aas) (Chan et al. 2010).
Example: FUPA24a of Mycobacterium bovis (Q7U2U7) [Actinobacteria]
Substrates: cation
Protein: Q7U2U7 - Cation-transporting ATPase aka FUPA24a - Mycobacterium bovis - 2 TMS - Membrane / Multi-pass membrane protein
PMIDs: 12788972
Pfam: PF00689, PF00122, PF00702

3.A.3.24.2  Functionally uncharacterized P-type ATPase family 24 (FUPA24) (1607aas); The first half is most like type I (Copper) ATPases, while the second half is most like type II ATPases (Ca2+).
Example: FUPA24b of Thermomicrobium roseum (B9L3W5) [Chloroflexi]
Substrates: calcium(2+), copper(2+)
Protein: B9L3W5 - Cation-transporting P-tyep ATPase - Thermomicrobium roseum (strain ATCC 27502 / DSM 5159 / P-2) - 4 TMS - Endoplasmic reticulum-Golgi intermediate compartment membrane / Single-pass type I membrane protein
PMIDs: 19148287
Pfam: PF00689, PF00690, PF00122, PF00702

3.A.3.24.3  Functionally uncharacterized P-type ATPase family 24 (FUPA24) (1430aas)
Example: FUPA24c of Haliangium ochraceum (D0LKA4) [δ-Proteobacteria]
Substrates: cation
Protein: D0LKA4 - ATPase, P-type (Transporting), HAD superfamily, subfamily IC - Haliangium ochraceum (strain DSM 14365 / JCM 11303 / SMP-2) - 2 TMS
Pfam: PF00689, PF00122, PF00702

3.A.3.24.4  Functionally uncharacterized P-type ATPase family 24 (FUPA24) (1446aas)
Example: FUPA24d of Hahella chejuensis (ABC27339) [γ-Proteobacteria]
Substrates: cation
Protein: Q2SPT5 - Cation transport ATPase - Hahella chejuensis (strain KCTC 2396) - 4 TMS - Endoplasmic reticulum-Golgi intermediate compartment membrane / Single-pass type I membrane protein
PMIDs: 16352867
Pfam: PF00689, PF00122, PF00702

3.A.3.25.1  Functionally uncharacterized P-type ATPase family 25 (FUPA25.1) (4 proteins from Actinomycetes; 645-776 aas) (Chan et al. 2010).
Example: FUPA25a of Streptomyces coelicolor (Q9RJ01) [Actinobacteria]
Substrates: cation
Protein: Q9RJ01 - Putative cation-transporting ATPase aka FUPA25a - Streptomyces coelicolor - 4 TMS - Membrane / Multi-pass membrane protein
PMIDs: 12000953
Pfam: PF00122, PF01814, PF00702

3.A.3.25.2  Functionally uncharacterized P-type ATPase family 25 (FUPA25.2) (3 proteins from α- and β-proteobacteria; 617-759 aas). These proteins show greatest similarity with established families 5&6. Family 25 members have 6 TMSs and lack TMSs A&B. Some fairly close homologues have 7 TMSs.ProteobacteriaFUPA25b of Sinorhizobium meliloti (Q92Z60)
Substrates: cation
Protein: Q92Z60 - Cation-transporting ATPase aka FUPA25.2 - Rhizobium meliloti (Sinorhizobium meliloti) - 7 TMS - Membrane / Multi-pass membrane protein
PMIDs: 11481432
Pfam: PF00122, PF00702

3.A.3.25.3  Functionally uncharacterized P-type ATPase family 25 (FUPA25.3) (2 proteins from firmicutes; 601-623 aas; 7TMSs and an extra putative N-terminal TMS).FirmicutesFUPA25c of Enterococcus faecalis (Q830Z1)
Substrates: cation
Protein: Q830Z1 - FUPA25.3 - Enterococcus faecalis (Streptococcus faecalis) - 7 TMS - Membrane / Multi-pass membrane protein
PMIDs: 12663927
Pfam: PF00122, PF00702

3.A.3.25.4  P-type ATPase with a C-terminal hemeerythrin (Hr) domain (Traverso et al., 2010). The Hr domain binds two iron ions per monomer (a diiron center) and may provide a regulatory or more direct function in iron transport (Traverso et al., 2010).
Example: P1B-5- ATPase of Acidothermus cellulolyticus (A0LQU2) [Bacteria]
Substrates: iron atom
Protein: A0LQU2 - Heavy metal translocating P-type ATPase - Acidothermus cellulolyticus (strain ATCC 43068 / 11B) - 3 TMS
Pfam: PF00122, PF01814, PF00702

3.A.3.27.1  Functionally uncharacterized P-type ATPase family 27 (FUPA27) (multiple proteins from α-, β- and γ- proteobacteria; 817-851aas) (Chan et al. 2010).
Example: FUPA27a of Neisseria meningitidis (Q9JZI0) [Proteobacteria]
Substrates: cation
Protein: Q9JZI0 - Cation-transporting ATPase aka FUPA27a - Neisseria meningitidis serogroup B - 9 TMS - Membrane / Multi-pass membrane protein
PMIDs: 10710307
Pfam: PF12156, PF00122, PF00403, PF00702

3.A.3.27.2  Functionally uncharacterized P-type ATPase family 27 (FUPA27), Lbi2 (
Example: FUPA27b of Leptospira biflexa (B0STR2) [Spirochetes]
Substrates: cation
Protein: B0STR2 - Putative P-type ATPase, copper transporting ATPase, a phophatase-like domain - Leptospira biflexa serovar Patoc (strain Patoc 1 / ATCC 23582 / Paris) - 9 TMS - Cell inner membrane / Peripheral membrane protein
PMIDs: 18270594
Pfam: PF12156, PF00122, PF00403, PF00702

3.A.3.27.3  Functionally uncharacterized ε-proteobacteria P-type ATPase
Example: FUPA27c of Nitratiruptor sp. SB155-2 (A6Q500) [ε-proteobacteria]
Substrates: cation
Protein: A6Q500 - Heavy-metal transporting P-type ATPase - Nitratiruptor sp. (strain SB155-2) - 7 TMS - Endoplasmic reticulum-Golgi intermediate compartment membrane / Single-pass type I membrane protein
PMIDs: 17615243
Pfam: PF12156, PF00122, PF00403, PF00702

3.A.3.27.4  The Cu2+ - ATPase, CtpA. Required for assembly of periplasmic and membrane embedded copper-dependent oxidases, but not for copper tolerance (Hassani, et al. 2010). Possibly CtpA delivers Cu2+ directly to the enzymes in the membrane rather than catalyzing transmembrane transport: similar to (3.A.3.27.1).
Example: CtpA of Rubrivivax gelatinosus (Q5GCB0) [Bacteria]
Substrates: copper(2+)
Protein: Q5GCB0 - CtpA - rhodocyclus gelatinosus - 8 TMS - Cell membrane / Multi-pass membrane protein
PMIDs: 17178720
Pfam: PF00122, PF00403, PF00702

3.A.3.27.5  Cu+ export ATPase, CopA2; provides copper for cytochrome oxidase assembly (González-Guerrero et al. 2010; Raimunda et al. 2013).
Example: CopA2 of Pseudomonas aeruginosa [Proteobacteria]
Substrates: copper(1+)
Protein: PA1549 (Q9I3G8) - Probable cation-transporting P-type ATPase - Pseudomonas aeruginosa (strain ATCC 15692 / PAO1 / 1C / PRS 101 / LMG 12228) - 8 TMS

3.A.3.27.6  Functionally uncharacterized P-type ATPase family 29 (FUPA29) (1 protein from a δ-proteobacterium, 798 aas) (Chan et al. 2010).
Example: FUPA29a of Bdellovibrio bacteriovorus (Q6MK07) [Proteobacteria]
Substrates: cation
Protein: Q6MK07 - Cation transport ATPase, E1-E2 family aka FUPA29a - Bdellovibrio bacteriovorus - 9 TMS - Membrane / Multi-pass membrane protein
PMIDs: 14752164
Pfam: PF00122, PF00702

3.A.3.27.7  Functionally uncharacterized P-type ATPase family 29 (FUPA29) (2 proteins from flavobacteria; 792-795)
Example: FUPA29b of Flavobacterium johnsoniae (A5FGV9) [Bacteroidetes]
Substrates: cation
Protein: FJOH_RS13155 (A5FGV9) - Copper-exporting ATPase - Flavobacterium johnsoniae (strain ATCC 17061 / DSM 2064 / UW101) (Cytophaga johnsonae) - 9 TMS - Cell inner membrane / Peripheral membrane protein
Pfam: PF12156, PF00122, PF00702

3.A.3.30.1  Functionally uncharacterized P-type ATPase family 30 (FUPA30) (4 proteins from α-, β- and δ-proteobacteria; 825-896 aas) (Chan et al. 2010).
Example: FUPA30a of Bdellovibrio bacteriovorus (Q6MPD9) [Proteobacteria]
Substrates: cation
Protein: Q6MPD9 - Cation-transporting ATPase aka FUPA30a - Bdellovibrio bacteriovorus - 9 TMS - Membrane / Multi-pass membrane protein
PMIDs: 14752164
Pfam: PF00690, PF00122, PF00702

3.A.3.30.2  Functionally uncharacterized P-type ATPase family 30 (FUPA30) (1 protein from Flavobacteria 838 aas)BacteroidetesFUPA30b of Flavobacterium johnsoniae (A5FBE4)
Substrates: cation
Protein: FJOH_RS23125 (A5FBE4) - ATPase, P-type (Transporting), HAD superfamily, subfamily IC - Flavobacterium johnsoniae (strain ATCC 17061 / DSM 2064 / UW101) (Cytophaga johnsonae) - 10 TMS - Cell inner membrane / Peripheral membrane protein
Pfam: PF00689, PF00690, PF00122, PF00702

3.A.3.30.3  Functionally uncharacterized P-type ATPase family 30 (FUPA30), Lbi5 (1 protein in spirochetes)SpirochetesFUPA30c of Leptospira biflexa (B0SLF7)
Substrates: cation
Protein: B0SLF7 - Putative cation-transporting ATPase; putative membrane protein - Leptospira biflexa serovar Patoc (strain Patoc 1 / ATCC 23582 / Paris) - 10 TMS - Membrane / Multi-pass membrane protein
PMIDs: 18270594
Pfam: PF00689, PF00690, PF00122, PF00702

3.A.3.30.4  Functionally uncharacterized P-type ATPase family 30 (FUPA30) (1 ptotein from cyanobacteria; 867 aas).
Example: FUPA30d of Anabaena variabilis (Q3M5P5) [Cyanobacteria]
Substrates: cation
Protein: Q3M5P5 - ATPase, E1-E2 type - Anabaena variabilis (strain ATCC 29413 / PCC 7937) - 9 TMS - Secreted
Pfam: PF00689, PF00690, PF00122, PF00702

3.A.3.31.1  Functionally uncharacterized P-type ATPase family 31 (FUPA31) (3 proteins from γ-proteobacteria; 673-1068) (most closely related to FUPA32 homologues) (probably an active enzyme) (Chan et al. 2010).
Example: FUPA31a of Methylococcus capsulatus (Q606V3) [Proteobacteria]
Substrates: cation
Protein: Q606V3 - FUPA31a - Methylococcus capsulatus - 6 TMS - Plastid / Multi-pass membrane protein
PMIDs: 15383840
Pfam: PF00122, PF00702

3.A.3.31.2  Functionally uncharacterized P-type ATPase family 31 (FUPA31b) (probably a pseudogene). Bears a C-terminal domain of the EcsC family (see 3.A.1.143.1) not found in other P-type ATPases.
Example: FUPA31b of Methylococcus capsulatus (Q606U9) [Proteobacteria]
Substrates: cation
Protein: Q606U9 - Cation-transporting ATPase, E1-E2 family - Methylococcus capsulatus - 4 TMS - Secreted
PMIDs: 15383840
Pfam: PF00122

3.A.3.32.1  Functionally uncharacterized P-type ATPase family 32 (FUPA32) (multiple proteins from α-, β-, γ-, δ- and ε-proteobacteria (690-720 aas) (Chan et al. 2010). The proteins in subfamily 3.A.3.32 may all be ferric iron uptake transporters as indicated by the characterized bacterial iron transport protein, FezB, included in TCDB under TC# 9.A.83.1.1 because it is reported to function with FezA, a 131 aa protein with a single N-terminal TMS. This protein may prove to be an auxilliary protein for the FezB ATPase (see TC# 9.A.83.1.1) (Pi et al. 2023). Other FezAB systems have been characterized in Gram-negative bacterial (Pi et al. 2023).
Example: FUPA32a of Azoarcus sp. EbN1 (Q5P8C0) [Proteobacteria]
Substrates: metal cation
Protein: Q5P8C0 - Cation-transporting ATPase aka FUPA32a - Azoarcus sp. (strain EbN1) (Aromatoleum aromaticum (strain EbN1)) - 2 TMS - Membrane / Multi-pass membrane protein
PMIDs: 15551059
Pfam: PF00122, PF00403, PF00702

3.A.3.32.2  Heavy metal cation-transporting P-type ATPase, CtpC; MtaA; Rv3270; FUPA32.2 (718 aas with at least 8 TMSs in a 4 + 2 + 2 TMS arrangement. However, there may be additional TMSs. It is a high affinity, slow turnover, heavy metal transporting ATPase CtpC (Rv3270), which is required for virulence. It controls the Mn2+ cytoplasmic quota and is involved in the uploading of Mn2+ into secreted metalloproteins (Padilla-Benavides et al. 2013). It shows a preference for Mn2+, but Zn2+, Co2+ and Cu2+ can act as alternative substrates although at slower turnover rates (Padilla-Benavides et al. 2013). It mediates resistance to zinc poisoning. Boudehen et al. 2022 showed that zinc resistance also depends on a chaperone-like protein, PacL1 (Rv3269; TC# 8.A.201.1.1). PacL1 contains an N-terminal TMS, a cytoplasmic region with glutamine/alanine repeats and a C-terminal metal-binding motif (MBM). PacL1 binds Zn2+, but the MBM is required only at high zinc concentrations. PacL1 co-localizes with CtpC in dynamic foci in the mycobacterial plasma membrane, and the two proteins form high molecular weight complexes. Foci formation does not require flotillin or the PacL1 MBM. However, deletion of the PacL1 Glu/Ala repeats leads to loss of CtpC and sensitivity to zinc. Genes pacL1 and ctpC appear to be in the same operon, and homologous gene pairs are found in the genomes of other bacteria. PacL1 colocalizes and functions redundantly with other PacL orthologs in M. tuberculosis. Thus, PacL proteins may act as scaffolds that assemble P-ATPase-containing metal efflux platforms mediating bacterial resistance to metal poisoning (Boudehen et al. 2022).
Example: CtpC of Mycobacterium tuberculosis (P0A503) [Actinobacteria]
Substrates: cobalt(2+), copper(2+), manganese(2+), zinc(2+), metal cation
Protein: ctpC (P9WPT5) - Manganese-exporting P-type ATPase - Mycobacterium tuberculosis (strain ATCC 25618 / H37Rv)

3.A.3.32.3  Functionally uncharacterized P-type ATPase family 32 (FUPA32) (many homologues in Firmicutes (704-730 aas))
Example: FUPA32c of Clostridium bartiettii (A6NST6) [Firmicutes]
Substrates: metal cation
Protein: A6NST6 - Putative uncharacterized protein - Bacteroides capillosus ATCC 29799 - 2 TMS - Cell inner membrane / Peripheral membrane protein
Pfam: PF00122, PF00702

3.A.3.32.4  Functionally uncharacterized P-type ATPase family 32 (FUPA32) (3 proteins from Fusobacteria) (735 aas)FusobacteriaFUPA32d of Fusobacterium nucleatum (Q8REB9)
Substrates: metal cation
Protein: Q8REB9 - Probable cadmium-transporting ATPase - Fusobacterium nucleatum subsp. nucleatum - 4 TMS - Cell inner membrane / Peripheral membrane protein
PMIDs: 11889109
Pfam: PF00122, PF00702

3.A.3.32.5  Functionally uncharacterized P-type ATPase family 32 (FUPA32) (699 aas) (1 protein in Spirochetes)
Example: FUPA32e of Treponema denticola (Q73QH0) [Spirochetes]
Substrates: metal cation
Protein: Q73QH0 - Heavy metal translocating P-type ATPase - Treponema denticola - 4 TMS - Membrane / Multi-pass membrane protein
PMIDs: 15064399
Pfam: PF00122, PF00702

3.A.3.32.6  Functionally uncharacterized P-type ATPase family 32 (FUPA32) (2 proteins from Euryarchaeota)
Example: FUPA32f of Methanobrevibacter smithii (A5UJX0) [Euryarchaeota]
Substrates: metal cation
Protein: A5UJX0 - Cation transport ATPase, HAD family - Methanobrevibacter smithii (strain PS / ATCC 35061 / DSM 861) - 2 TMS - Cell membrane / Multi-pass membrane protein
PMIDs: 17563350
Pfam: PF00122, PF00702

3.A.3.32.7  Functionally uncharacterized P-type ATPase family 32 (FUPA32) (several proteins from Verrucomicrobia)
Example: FUPA32g of Akkermansia muciniphila (B2UR24) [Verrucomicrobia]
Substrates: metal cation
Protein: B2UR24 - Heavy metal translocating P-type ATPase - Akkermansia muciniphila (strain ATCC BAA-835) - 6 TMS - Cell membrane / Multi-pass membrane protein
Pfam: PF00122, PF00702

3.A.3.32.8  Functionally uncharacterized P-type ATP family 32 (FUPA32) (several in cyanobacteria)
Example: FUPA32h of Thermosynechococcus elongatus (Q8DL41) [Cyanobacteria]
Substrates: metal cation
Protein: Q8DL41 - Cation-transporting ATPase - Thermosynechococcus elongatus (strain BP-1) - 2 TMS - Secreted
PMIDs: 12240834
Pfam: PF00122, PF00702

3.A.3.32.9  Heavy metal translocating P-type ATPase, P1B ATPase, with an N-terminal CoBaHMA domain indicative of a heavy metal associated (HMA) domain (Gaschignard et al. 2024). It has 737 aas and 8 TMSs in a 4 + 2 + 2 TMS arrangement and is from a delta proteobacterium NaphS2.
Example: P1B ATPase of a delta proteobacterium, Naph52
Protein: D8F5K4 - Heavy metal translocating P-type ATPase - delta proteobacterium NaphS2 - 8 TMS - Cell membrane

3.A.3.32.10  FezAB iron transport system where FezA is a membrane protein with 131 aas and 1 N-terminal TMS, and FezB is an ATPase of the P-type ATPase family (Pi et al. 2023). FezB has 699 aas and may have 8 TMSs. The function identified for this protein indicates that other members of subfamily 3.A.3.32 may transport ferric iron (Pi et al. 2023). To survive within their hosts, bacterial pathogens have evolved iron uptake, storage and detoxification strategies to maintain iron homeostasis. Three Gram-negative environmental anaerobes produce iron-containing ferrosome granules. The Gram-positive bacterium Clostridioides difficile is the leading cause of nosocomial and antibiotic-associated infections in the USA. C. difficile undergoes an intracellular iron biomineralization process and stores iron in membrane-bound ferrosome organelles containing non-crystalline iron phosphate biominerals. FezA and a P1B6-ATPase transporter (FezB), repressed by both iron and the ferric uptake regulator, Fur, are required for ferrosome formation and play an important role in iron homeostasis during transition from iron deficiency to excess. Ferrosomes are often localized adjacent to cellular membranes as shown by cryo-electron tomography. Using two mouse models of C. difficile infection, Pi et al. 2023 demonstrated that the ferrosome system is activated in the inflamed gut to combat calprotectin-mediated iron sequestration and is important for bacterial colonization and survival during C. difficile infection.
Example: FezAB of Clostridioides difficile
Substrates: iron(3+)
Proteins: CBA61034.1 - putative membrane protein - Clostridioides difficile CD196 - 1 TMS; CBA61032.1 - putative cation transporting ATPase - Clostridioides difficile CD196 - 2 TMS

3.A.3.205.33  
Substrates: crocin-1, apo carotenoid, glycoside, drug